Organism: Homo sapiens
Modification: phosphorylation

Substrates and sites (the sources may list a subunit or partner of the modifying enzyme):
SMAD2: Ser464 [HPRD, KEA, PhosphoSite, phosphoELM; PMID 9892009, 9346908]; Ser465 [HPRD, KEA, PhosphoSite, phosphoELM; PMID 9892009, 9346908]; Ser467 [HPRD, KEA, PhosphoSite, phosphoELM; PMID 9892009]
TDP2: Thr88 [PhosphoSite, SIGNOR, dbPTM; PMID 18039968]; Thr92 [PhosphoSite, SIGNOR, dbPTM; PMID 18039968]

Enzyme: ACVR1B
Protein name: Activin receptor type-1B